MNXR202428: reaction in the MetaNetX namespace

Reaction: N-terminal glycyl-[protein] (MNXM1090494) + [protein]-C-terminal glycine (MNXM1091035) = a glycyl-glycyl-[protein] (MNXM1563415) + H2O (WATER)
Not balanced or not checked.
Compounds:
- N-terminal glycyl-[protein] (MNXM1090494; rheaG:12666)
- [protein]-C-terminal glycine (MNXM1091035; rheaG:15093)
- a glycyl-glycyl-[protein] (MNXM1563415; rheaG:18656)
- H2O (WATER; mnx:WATER), H2O, charge 0, SMILES [H]O[H]

The same reaction in each source database:
- Rhea 76243: a glycyl-glycyl-[protein] + H2O = N-terminal glycyl-[protein] + [protein]-C-terminal glycine
